keto-meroacid-3-mycolate (cpd16953) in ModelSEED biochemistry

formula C83H161O4, charge -1, mass 1221.0

Formed in:
- H2O + carboxy hexacosanoyl-CoA + keto-meroacid-3-AMP <=> CoA + CO2 + AMP + keto-meroacid-3-mycolate (rxn13508)
Consumed in:
- keto-meroacid-3-mycolate <=> mycolate compounds (all) (rxn13498)
- H+ + keto-meroacid-3-mycolate + Polyprenyl-mannose <=> H2O + keto-meroacid-3-mycolate-ppm (rxn13521)